Reaction: multiflorenol (MNXM19476) = (S)-2,3-epoxysqualene (MNXM727928)
Mass and charge balanced.
Compounds:
- multiflorenol (MNXM19476; metacycM:CPD-13049), C30H50O, charge 0, SMILES CC1(C)CC[C@]2(C)CC[C@]3(C)C4=CC[C@H]5C(C)(C)[C@@H](O)CC[C@]5(C)[C@H]4CC[C@@]3(C)[C@@H]2C1
- (S)-2,3-epoxysqualene (MNXM727928; chebi:15441), C30H50O, charge 0, SMILES CC(C)=CCC/C(C)=C/CC/C(C)=C/CC/C=C(\C)CC/C=C(\C)CC[C@@H]1OC1(C)C

The same reaction in each source database:
- MetaCyc: (3S)-2,3-epoxy-2,3-dihydrosqualene => multiflorenol
- ModelSEED: Squalene 2,3-oxide = multiflorenol

Names: RXN-12102.c
EC numbers: 5.4.99; 5.4.99.-
Source identifiers: MetaCyc RXN-12102, ModelSEED rxn22389
MetaNetX MNXR117344
